Pcdha9 (MGI:MGI:2447322)
GO-CAM causal activity model. Organism: Mus musculus.

Annotated activities:
- Pcdha9 has no recorded molecular function [GO_REF:0000015]
Other statements:
- Pcdha9 (located in membrane) [PMID 15347688]